One subsystem of OptFlux repository model iAK692, a genome-scale metabolic model of an organism that the file does not name: 2 reactions.

reaction | equation | compartment | EC | gene rule | PMID
L-arginine transport via diffusion (extracellular to periplasm) | L-arginine [cytosol] <=> L-arginine [extra_organism] | several | - | - | - Closed in the default model.
Boundary reactions, extra_organism, closed by default: L-arginine.

Subsystem: L-Arginine exchange